Category: PNMA
Organism: Homo sapiens
Source: UniProt family, family

Members (9):
- MOAP1, PNMA1, PNMA2, PNMA3, PNMA5, PNMA6A, PNMA8A, PNMA8B, PNMA8C